Curated chemical-gene interactions, Comparative Toxicogenomics Database
Organism: Rattus norvegicus

The compound results in decreased expression of mRNA alternative form:
- Ptgs1 (PMID 11375891)

The compound results in decreased expression of mRNA:
- Ptgs2 (PMID 11375891)

Interactions in context:
- [Celecoxib co-treated with the compound] results in decreased expression of AKT1 protein (PMID 17908994)
- [Celecoxib co-treated with the compound] results in decreased expression of AKT1 protein modified form (PMID 17908994)
- [Celecoxib co-treated with the compound] results in decreased expression of AR protein (PMID 17908994)
- BAK1 results in increased susceptibility to the compound (PMID 18349538)
- [Celecoxib co-treated with the compound] results in decreased expression of CCND1 protein (PMID 17908994)
- [Celecoxib co-treated with the compound] results in decreased expression of EGFR protein (PMID 17908994)
- [Celecoxib co-treated with the compound] results in decreased expression of EGFR protein modified form (PMID 17908994)
- [Celecoxib co-treated with the compound] results in decreased expression of PTGS2 protein (PMID 17908994)
- Celecoxib promotes the reaction [the compound results in decreased expression of PTGS2 protein] (PMID 17908994)
- Celecoxib promotes the reaction [the compound results in decreased expression of TNF protein] (PMID 17908994)

Compound: sulindac sulfone (MeSH C025463)
